Organism: Homo sapiens

Regulation collected from pathway and interaction resources:
1. Signalling regulators without a cited paper, each activates [this gene product]: PATE3 [KEGG]
2. Signalling regulators without a cited paper, each acts on [this gene product]: SLURP1, SLURP2 [CellChatDB]
3. AR (Androgen receptor) regulates transcription of [this gene product] [HTRIdb; PMID 20610535]
4. Binding partners, no direction known: CHRNA1 [BioGRID, HPRD; PMID 7695910, 8910344]

Intercellular roles and location: cell surface, extracellular, intracellular, ion channel, plasma membrane, receptor, transmembrane, transporter

Target: CHRND
Identifier: Q07001
Protein name: Acetylcholine receptor subunit delta